Pathway figure: Structure Characterization and Immunomodulatory Activity of Misgurnus anguillicaudatus Carbohydrates
Paper: Structure Characterization and Immunomodulatory Activity of Misgurnus anguillicaudatus Carbohydrates. Liyuan Yun, et al. Molecules. 2023 Aug;28(15). PMC10421513, F10
Candidate Homo sapiens genes, from OCR of the figure and alias matching: ECSIT, TIRAP, MYD88, TOLLIP, TRAF6, TAB2, TAB1, JUN

Caption: The speculated signaling pathway of immunomodulatory activity of Misgurnus anguillicaudatus carbohydrates
